RPH1 (SGD:S000000971)
GO-CAM causal activity model. Organism: Saccharomyces cerevisiae S288C.

Annotated activities:
- RPH1 has DNA-binding transcription repressor activity, RNA polymerase II-specific [PMID 10523651]
- RPH1 has histone H3K36 demethylase activity [PMID 17371840]
- RPH1 has histone H3K9 demethylase activity [PMID 17371840]
- RPH1 acts in negative regulation of transcription by RNA polymerase II [PMID 10523651]
- RPH1 acts in negative regulation of transcription by RNA polymerase II (input ATG32) [PMID 25660547]
- RPH1 acts in negative regulation of transcription by RNA polymerase II (input ATG8) [PMID 25660547]
- RPH1 acts in negative regulation of transcription by RNA polymerase II (input ATG1) [PMID 25660547]
- RPH1 acts in negative regulation of transcription by RNA polymerase II (input ATG9) [PMID 25660547]
- RPH1 acts in negative regulation of autophagy [PMID 25660547]
- RPH1 acts in positive regulation of transcription elongation by RNA polymerase II [PMID 17525156]
- RPH1 acts in negative regulation of transcription by RNA polymerase II (input ATG14) [PMID 25660547]
- RPH1 acts in negative regulation of transcription by RNA polymerase II (input ATG7) [PMID 25660547]
- RPH1 acts in negative regulation of transcription by RNA polymerase II (input ATG29) [PMID 25660547]
- RPH1 has sequence-specific DNA binding [PMID 21296759]
- RPH1 has zinc ion binding [PMID 30358795]
Other statements:
- RPH1 (located in nucleus) [PMID 10523651]